EC 1.1.1.404: tetrachlorobenzoquinone reductase

Reaction catalysed:
- 2,3,5,6-tetrachlorohydroquinone + NAD(+) + H(+) = 2,3,5,6-tetrachloro-1,4-benzoquinone + NADH
Other names: TCBQ reductase
Comments:
- The enzyme, characterized from the bacterium Sphingobium chlorophenolicum, participates in the degradation of pentachlorophenol.
Class: Oxidoreductases (EC 1.-.-.-) > Acting on the CH-OH group of donors (EC 1.1.-.-) > With NAD(+) or NADP(+) as acceptor (EC 1.1.1.-)
Rhea reactions: 2,3,5,6-tetrachlorohydroquinone + NAD(+) + H(+) = 2,3,5,6-tetrachloro-1,4-benzoquinone + NADH (RHEA:51888)
Cofactors recorded on its proteins: FMN (1), [2Fe-2S] cluster (1)
Pathways recorded on its proteins:
- Xenobiotic degradation; pentachlorophenol degradation (1)

Swiss-Prot proteins (1 in 1 organisms):
- Sphingobium chlorophenolicum: pcpD (Q47914)
